An enzyme

This enzyme is Deleted entry.
EC 3.13.1.2
Class: Hydrolases > Acting on carbon-sulfur bonds > Acting on carbon-sulfur bonds

Comment:
* Deleted entry: 5-deoxyribos-5-ylhomocysteinase. The activity is most probably attributable to EC 4.4.1.21, S-ribosylhomocysteine lyase

History:
* EC 3.13.1.2 created 1972 as EC 3.3.1.3, transferred 2001 to EC 3.2.1.148, transferred 2004 to EC 3.13.1.2, deleted 2005
